# Glutathione synthetase (gshB, PA0407); also called GSH synthetase, GSH-S, GSHase, Glutathione synthase

Organism: Pseudomonas aeruginosa PAO1
General function: Involved in ATP binding
Specific function: ATP + gamma-L-glutamyl-L-cysteine + glycine = ADP + phosphate + glutathione

## Metabolites
Adenosine triphosphate; ADP; gamma-Glutamylcysteine; Glutathione; Glycine; Hydrogen ion; Inorganic phosphate; Phosphate

## Gene Ontology
Function: acid-amino acid ligase activity; adenyl nucleotide binding; adenyl ribonucleotide binding; ATP binding; binding; catalytic activity; glutathione synthase activity; ligase activity; ligase activity, forming carbon-nitrogen bonds; nucleoside binding; purine nucleoside binding
Process: cellular metabolic process; glutathione biosynthetic process; glutathione metabolic process; metabolic process; peptide metabolic process